Regulon: MlnR regulon
Species: Ralstonia eutropha JMP134
Database: RegPrecise 3
Biological process: Malonate metabolism
Regulator family: GntR/Others
Regulator locus tag: Reut_A0644
Regulog: MlnR - Ralstonia
Regulator type: Transcription factor
Size: 5 genes in 1 operons
Method: comparative genomics reconstruction; positions are relative to the first gene's start codon

Regulated operons:
Operon mlnR-matA-h16_A2980-h16_A2979-matB
  Site: TCATCCATAATTATGAATTA at -77 (score 6.5)
  mlnR (Reut_A0644): Transcriptional regulator of malonate metabolism, GntR family
  matA (Reut_A0645): Malonyl-CoA decarboxylase
  h16_A2980 (Reut_A0646): putative exported protein
  h16_A2979 (Reut_A0647): methylmalonyl CoA decarboxylase/enoyl-CoA hydratase/isomerase
  matB (Reut_A0648): Malonyl-CoA ligase (EC 6.2.1.3)
